N-acetylmuramoyl-L-alanine amidase (gene PGLYRP2, UniProt Q96PD5, HMDBP11877); also called Peptidoglycan recognition protein 2, Peptidoglycan recognition protein long, PGRP-L

Organism: Homo sapiens
EC: 3.5.1.28
Specific function: May play a scavenger role by digesting biologically active peptidoglycan (PGN) into biologically inactive fragments. Has no direct bacteriolytic activity.

Reactions:
reaction R04112 (experimental data)

Associated metabolites:
N-Acetylmuramoyl-Ala; Water; N-Acetylmuramate; L-Alanine

Gene Ontology:
Biological process: detection of bacterium; growth of symbiont in host; defense response to Gram-positive bacterium; negative regulation of interferon-gamma production; negative regulation of natural killer cell differentiation involved in immune response; peptidoglycan catabolic process; peptide amidation; innate immune response
Cellular component: intracellular; extracellular region; membrane
Molecular function: peptidoglycan receptor activity; peptidoglycan binding; N-acetylmuramoyl-L-alanine amidase activity; metal ion binding; zinc ion binding